Luo-Schoch-Yamamoto syndrome
KEGG disease H02587
Category: Congenital malformation

Luo-Schoch-Yamamoto syndrome (LUSYAM) is a novel neurodevelopmental disorder caused by mutations in RNF2. LUSYAM is characterized by global developmental delay, severe intellectual disabilities, behavioral problems, seizures, feeding difficulties and dysmorphic features. RNF2 encodes a catalytic subunit of the polycomb repressive complex 1 (PRC1).

Genes
* RNF2 (ring finger protein 2)

Networks
* Epigenetic regulation by Polycomb complexes (nt06523)

Classification
* Human diseases in ICD-11 classification > 20 Developmental anomalies > LD90  Conditions with disorders of intellectual development as a relevant clinical feature
* Pathway-based classification of diseases > Cellular process > nt06523  Epigenetic regulation by Polycomb complexes

Cross-references
* ICD-11: LD90.Y
* OMIM: 619460

References
* Luo X et al. Rare deleterious de novo missense variants in Rnf2/Ring2 are associated with a neurodevelopmental disorder with unique clinical features. Hum Mol Genet 30:1283-1292 (2021) doi:10.1093/hmg/ddab110
